An enzyme

Reaction
* geranyl diphosphate = (+)-beta-pinene + diphosphate

Reactions in KEGG
* Geranyl diphosphate <=> (+)-beta-Pinene + Diphosphate (R09975)

Substrates
* geranyl diphosphate

Products
* (+)-beta-pinene; diphosphate

This enzyme is (+)-beta-pinene synthase.
EC 4.2.3.122
Class: Lyases > Carbon-oxygen lyases > Acting on phosphates
Systematic name: geranyl-diphosphate diphosphate-lyase [(+)-beta-pinene-forming]
Also called: (+)-pinene cyclase; cyclase III

Comment
* Cyclase III from Salvia officinalis (sage) gives roughly equal parts of (+)-beta-pinene and (+)-alpha-pinene. See EC 4.2.3.121, (+)-alpha-pinene synthase.

History
* EC 4.2.3.122 created 2012

References
* Wagschal KC et al. Monoterpene biosynthesis: isotope effects associated with bicyclic olefin formation catalyzed by pinene synthases from sage (Salvia officinalis). Arch Biochem Biophys 308:477-87 (1994) PMID:8109978
* Pyun HJ et al. Stereochemistry of the proton elimination in the formation of (+)- and (-)-alpha-pinene by monoterpene cyclases from sage (Salvia officinalis). Arch Biochem Biophys 308:488-96 (1994) PMID:8109979
